Targeting Chitinase 1 and Chitinase 3-Like 1 as Novel Therapeutic Strategy of Pulmonary Fibrosis
Targeting Chitinase 1 and Chitinase 3-Like 1 as Novel Therapeutic Strategy of Pulmonary Fibrosis. Suh-Young Lee, et al. Front Pharmacol. 2022;13:826471. PMC8969576, F3

Schematic illustration of hypothetical pathway leading to the development of profibrotic macrophages and invasive fibroblasts in the pathogenesis of pulmonary fibrosis (PF). Although multiple cells and mediators are involved in this process, implication of CHIT1/CHI3L1 and PD-1/PD-L1 axis are highlighted as major players in the development of profibrotic macrophages and invasive fibroblasts/myofibroblasts leading to progressive and severe pulmonary fibrosis through suggested heterocellular interactions. As indicated, fibrotic macrophages are recruited from the circulatory monocytes potentially through CCL2, CHIT1 or CHI3L1 then develops to alternatively activated profibrotic macrophages that highly expressing CHIT1, CHI3L1 and TGF-β. These mediators synergistically interact to transform resting fibroblasts to myofibroblasts with invasive nature through CD44. PD-L1 expressing invasive fibroblasts interact with PD-1 (+) T cells that further induce the profibrotic mediators including TGF-β and IL-17, that resulted into fibrotic tissue response with excessive extracellular matrix (ECM) accumulation. Th2 cytokines (IL-4, IL-13, IL-10, and IL-9) and proinflammatory cytokines (IL-1β, TNF-α, and IL-17) from TH2 cells and neutrophils can also contribute to profibrotic macrophage activation and subsequent fibroblasts proliferation and activation leading to pulmonary fibrosis (The image is created with BioRender.com ).

Candidate Homo sapiens genes, from OCR of the figure and alias matching: CCL2, CHIT1, CHI3L1, IL10, CD44
Candidate Mus musculus genes, from OCR of the figure and alias matching: Ccl2, Chit1, Chi3l1, Il10, Cd44, Pd, pf
